# rhazimal synthase
EC 1.14.14.187
Class: Oxidoreductases > Acting on paired donors, with incorporation or reduction of molecular oxygen > With reduced flavin or flavoprotein as one donor, and incorporation of one atom of oxygen into the other donor
Systematic name: geissoschizine,[reduced NADPH---hemoprotein reductase]:oxygen oxidoreductase (rhazimal forming)
Also called: RHS (gene name)

Reaction
geissoschizine + [reduced NADPH---hemoprotein reductase] + O2 = rhazimal + [oxidized NADPH---hemoprotein reductase] + 2 H2O

Reactions in KEGG
(19E)-Geissoschizine + [Reduced NADPH---hemoprotein reductase] + Oxygen <=> Rhazimal + [Oxidized NADPH---hemoprotein reductase] + 2 H2O (R13378)

Substrates
geissoschizine; [reduced NADPH---hemoprotein reductase]; O2

Products
rhazimal; [oxidized NADPH---hemoprotein reductase]; H2O

Pathways
Indole alkaloid biosynthesis (map00901)
Biosynthesis of secondary metabolites (map01110)

Comment
A heme-thiolate protein (P-450) isolated from the plant Alstonia scholaris (blackboard tree).

Orthologs
rhazimal synthase (RHS, K27859)

History
EC 1.14.14.187 created 2024

References
Wang Z et al. Deciphering and reprogramming the cyclization regioselectivity in bifurcation of indole alkaloid biosynthesis. Chem Sci 13:12389-12395 (2022) PMID:36349266
